Automatic matches of the figure's words to Homo sapiens gene names (unchecked): CAD, CCR2, COMT, CCR1

Caption: G10’s modified pathway diagram for the alfalfa lignin system. These molecular pathway diagrams display sequences of chemical transformations within a cell (or across cell-boundaries) which give rise to a particular biological function (in this case lignin production, represented as H, G and S). The biochemical elements and their interactions can be translated directly into a mathematical model by which nodes represent the concentrations of the chemical representations and arrows the rates of reaction. G10 assembled an original “wild-type” diagram based on known results provided to him by his collaborators. Various elements were added to the original by him, such as the arrows connecting p-coumaryl CoA to phenylalanine, and cinnamic acid to the environment, the latter signifying a loss from the system. Models built based on the original diagram were mathematically incapable of producing accurate behavior when inputs were perturbed out of equilibrium suggesting to him that some regulatory mechanisms controlling extra flux had not been factored into the current biological picture. He identified additional interactions which would resolve the extra-flux, in particular those arrows connecting p-coumaryl CoA to phenylalanine, and cinnamic acid to the environment
Paper: Modeling complexity: cognitive constraints and computational model-building in integrative systems biology. Miles MacLeod, et al. Hist Philos Life Sci. 2018;40(1):17. PMC5758710, Fig. 1
Pathway figure: G10’s modified pathway diagram for the alfalfa lignin system
